squalene synthase (EC 2.5.1.21): catalytic mechanism

Squalene synthase is a member of the Isoprenoid Synthase Type I superfamily. These enzymes catalyse the formation of squalene by the reductive dimerisation of two farnesyl diphosphate molecules in a two-step reaction (2 farnesyl diphosphate --> presqualene diphosphate; presqualene diphosphate + NAD(P)H --> squalene). In the human enzyme, the first half reaction occurs at one end of a large channel (surrounded by five alpha helices runs through the centre of the protein). Then the intermediate is thought to move into an enclosed pocket where the second half reaction occurs. This reaction occurs at the final branch point of the isoprenoid biosynthesis pathway, and is the first committed step in cholesterol biosynthesis.
Reference protein: Squalene synthase, FDFT1 (P37268) of Homo sapiens (Human)
Reaction: 2 2-trans,6-trans-farnesyl diphosphate(3-) (CHEBI:175763) + hydron (CHEBI:15378) + NADPH(4-) (CHEBI:57783) => squalene (CHEBI:15440) + 2 diphosphate(3-) (CHEBI:33019) + NADP(3-) (CHEBI:58349)

Catalytic residues:
- Tyr171 (Tyr171 in PDB 1ezf chain A, CATH 1.10.600.10): hydrogen bond acceptor, hydrogen bond donor, proton acceptor, proton donor
- Arg218 (Arg218 in PDB 1ezf chain A, CATH 1.10.600.10): electrostatic stabiliser, hydrogen bond donor, promote heterolysis
- Arg228 (Arg228 in PDB 1ezf chain A, CATH 1.10.600.10): electrostatic stabiliser, hydrogen bond donor, promote heterolysis
- Phe288 (Phe288 in PDB 1ezf chain A, CATH 1.10.600.10): polar/non-polar interaction, steric role, van der waals interaction

Mechanism proposal 1 (rating 3 of 3): There is still much debate as to the exact mechanism of this enzyme. It is known that the reaction proceeds via two half reactions, the first of which produces the stable cyclopropylcarbinyl diphosphate intermediate (presqualene diphosphate) from two molecules of 2-trans,6-trans-farnesyl diphosphate. In the second half reaction, the presqualene diphosphate undergoes heterolysis, isomerisation and reduction with NAD(P)H to from squalene. In the absence of NAD(P)H, presqualene diphosphate is accumulated. When NAD(P)H is present, presqualene diphosphate does not dissociate from the enzyme during the synthesis of squalene from farnesyl diphosphate (FPP) [PMID:10677224]. High concentrations of FPP inhibit the production of squalene but not of PSPP [PMID:10677224]. Further discussion revolves around the presence of a single [PMID:10677224], or multiple [PMID:10896663] sites at which the reaction occurs. It is also currently unclear exactly how many magnesium ions are required and bound to the enzyme.
Step 1. Pyrophosphate is eliminated with concomitant deprotonation of Tyr171.
Step 2. The second molecule of farnesyl diphosphate initiates an electrophilic attack on the intermediate formed.
Step 3. Tyr171 acts as a base to deprotonate the intermediate, forming the stable intermediate presqualene diphosphate, the product of the first half reaction.
Step 4. The substrate undergoes heterolysis. Phe288 essential for the second half reaction
Step 5. A 1,2 sigmatropic rearrangement to produce the cyclobutyl intermediate.
Step 6. A 1,2 sigmatropic rearrangement to produce the second cyclopropyl intermediate.
Step 7. A hydride transfer from NADP caused the cleavage of the cyclopropyl group to produce squalene.
Chemical components: intramolecular nucleophilic addition, cyclisation, bimolecular nucleophilic addition, intermediate terminated, overall product formed, native state of enzyme regenerated, hydride transfer, bimolecular electrophilic addition, charge delocalisation, dephosphorylation, decyclisation, heterolysis, overall reactant used, intramolecular rearrangement, intermediate formation, proton transfer, intramolecular elimination
References: Crystal Structure of Human Squalene Synthase: A KEY ENZYME IN CHOLESTEROL BIOSYNTHESIS (PMID:10896663); Function-Structure Studies and Identification of Three Enzyme Domains Involved in the Catalytic Activity in Rat Hepatic Squalene Synthase (PMID:9575210); Recombinant Squalene Synthase. A Mechanism for the Rearrangement of Presqualene Diphosphate to Squalene (PMID:12137537); Squalene Synthase: Steady-State, Pre-Steady-State, and Isotope-Trapping Studies† (PMID:10677224); doi:10.1021/ar00171a003; Structural insights into the catalytic mechanism of human squalene synthase. (PMID:24531458)
